Organism: Homo sapiens

Complexes listed under this subunit:
[this subunit] x2 [PDB; PDB:3qx3, PDB:5gwj, PDB:4g0w, PDB:4g0v, PDB:5zad, PDB:7yq8, PDB:5zrf, PDB:4g0u]

Subunit: TOP2B